ubiquinol-cytochrome c reductase iron-sulfur subunit
KEGG ortholog K00411
Symbol: UQCRFS1, RIP1, petA
EC: 7.1.1.8

Pathways:
* Oxidative phosphorylation (map00190)
* Metabolic pathways (map01100)
* Two-component system (map02020)
* Efferocytosis (map04148)
* Cardiac muscle contraction (map04260)
* Thermogenesis (map04714)
* Non-alcoholic fatty liver disease (map04932)
* Alzheimer disease (map05010)
* Parkinson disease (map05012)
* Amyotrophic lateral sclerosis (map05014)
* Huntington disease (map05016)
* Prion disease (map05020)
* Pathways of neurodegeneration - multiple diseases (map05022)
* Chemical carcinogenesis - reactive oxygen species (map05208)
* Diabetic cardiomyopathy (map05415)

Modules:
* Cytochrome bc1 complex respiratory unit (M00151)
* Cytochrome bc1 complex (M00152)

Diseases:
* Mitochondrial complex III deficiency (H02086)

Functional classification:
* Enzymes > 7. Translocases > 7.1  Catalysing the translocation of protons > 7.1.1  Linked to oxidoreductase reactions > 7.1.1.8  quinol---cytochrome-c reductase

Genes in model organisms:
* Homo sapiens (human): UQCRFS1
* Mus musculus (house mouse): Uqcrfs1
* Drosophila melanogaster (fruit fly): RFeSP
* Caenorhabditis elegans (nematode): isp-1
* Saccharomyces cerevisiae (budding yeast): RIP1
* Arabidopsis thaliana (thale cress): AT5G13430, AT5G13440
* Rattus norvegicus (rat): Uqcrfs1
* Danio rerio (zebrafish): uqcrfs1
* Schizosaccharomyces pombe (fission yeast): rip1
* Oryza sativa japonica (Japanese rice): 4329497, 4335710
* Pseudomonas aeruginosa PAO1: PA4431

Cross-references:
* COG: COG0723
* GO: 0008121

References:
* Pennacchio LA et al. Structure, sequence and location of the UQCRFS1 gene for the human Rieske Fe-S protein. Gene 155:207-11 (1995) PMID:7721092
* Graham LA and Trumpower BL. Mutational analysis of the mitochondrial Rieske iron-sulfur protein of Saccharomyces cerevisiae. III. Import, protease processing, and assembly into the cytochrome bc1 complex of iron-sulfur protein lacking the iron-sulfur cluster. J Biol Chem 266:22485-92 (1991) PMID:1657998
